cyproconazole
Pelophylax nigromaculatus, Comparative Toxicogenomics Database, MeSH C093628

Cyproconazole results in increased expression of mRNA:
- CYP19A1, DIO3, ESR1 (PMID 30639745)

Cyproconazole affects the expression of mRNA:
- THRA, TRH, TSHB (PMID 30639745)

Cyproconazole results in decreased expression of mRNA:
- AR (PMID 30639745)

Cyproconazole results in increased activity of protein:
- CAT (PMID 30639745)

Effects on cell and tissue processes:
- cyproconazole results in decreased amphibian larval development, in Body Regions (PMID 30639745)
- cyproconazole affects behavior (PMID 30639745)
- cyproconazole results in increased glutathione metabolic process, in Tissues (PMID 30639745)
- [cyproconazole results in increased glutathione metabolic process] which results in increased abundance of Glutathione, in Tissues (PMID 30639745)
- cyproconazole results in increased positive regulation of estrogen biosynthetic process, in Tissues (PMID 30639745)
- [cyproconazole results in increased positive regulation of estrogen biosynthetic process] which results in increased abundance of Estradiol, in Tissues (PMID 30639745)
- cyproconazole results in increased positive regulation of superoxide dismutase activity, in Tissues (PMID 30639745)
- cyproconazole affects regulation of gonad development, in Thyroid Gland (PMID 30639745)
- cyproconazole affects regulation of thyroid hormone generation, in Tissues (PMID 30639745)
- [cyproconazole affects regulation of thyroid hormone generation] which affects the abundance of Thyroxine, in Tissues (PMID 30639745)
- [cyproconazole affects regulation of thyroid hormone generation] which affects the abundance of Triiodothyronine, in Tissues (PMID 30639745)
- cyproconazole affects thyroid gland development, in Thyroid Gland (PMID 30639745)
